GPX6, glutathione peroxidase 6 (olfactory) (Macaca mulatta)
===========================================================

Lipid-related gene in the LIPID MAPS Proteome Database (LMP014192). Gene ID 100286832.

Alternate names: glutathione peroxidase;
Map Location: chromosome:4